Relations of Homo sapiens PPIAP35 in Comparative Toxicogenomics Database, through Pathway Commons

PPIAP35 is affected by folic acid [PMID 27293554]; tunicamycin [PMID 29453283].